Curated chemical-gene interactions, Comparative Toxicogenomics Database
Organism: Mus musculus

Effects on cell and tissue processes:
- the compound promotes the reaction [INS protein results in increased establishment of protein localization to plasma membrane], in 3T3-L1 Cells (PMID 30591588)
- the compound promotes the reaction [[INS protein results in increased establishment of protein localization to plasma membrane] which affects the localization of SLC2A4 protein], in 3T3-L1 Cells (PMID 30591588)

Compound: Proscillaridin (MeSH D011442)
